SynGO synapse annotation of Ap3d1
Organism: Mus musculus
Type: Gene Ontology causal activity model
Rationale: The authors have developed an assay that examines the formation of synaptic like microvesicles from endosomes isolated from PC12 cells. The synaptic vesicle nature of the vesicles is indicated by the fact they sort the synaptic vesicle protein VAMP. The budding of these VAMP positive vesicles is supported by cytosol from wild type mice but is not supported by cytosol from Mocha mice. Mocha mice have a spontaneous mutation in AP-3 delta that renders AP-3 delta null and leads to loss AP-3 complexes. 15/8/2017 Pim - Literal: "Mocha brain cytosol, **which lacks all AP-3**, cannot provide coat to these vesicles ..." (emphasis added) - Fig.6 shows partial co-localization of AP-3 delta with neuronal AP-3 complex --+ Breakdown of paper by Pim --++ Introduction Ubiquitous AP-3 subunits: delta-adaptin --> AP3D1 beta3A-adaptin --> AP3B1 mu3A-adaptin --> AP3M1 sigma3A or sigma3B-adaptin (?) --> AP3S1 or AP3S2 Neuronal AP-3 subunits: beta3B-adaptin --> AP3B2 mu3B-adaptin --> AP3M2 The adaptin beta, mu and sigma subunits in the AP3 complex are variable. Neurons may use neuron specific variants of beta and/or mu subunits. The AP-3 complex is referred to as the 'neuronal AP-3' complex. -++ Results The paper tries to study the involvement of neuron specific AP-3 complexes in SV budding. The role of the beta3B-adaptin and Mu3B-adaptin are assessed in a in vitro budding assay using: - beta3B-adaptin immunodepleted cytosol - Cytosol from Mocha mouse brain that lacks neuronal AP3 proteins Mu3B-adaptin resulting in a removal of all AP-3 complex proteins neuronal+ubiquitous Fig.1: removal of removal of all AP-3 complex proteins (mocha mouse; neuronal+ubiquitous) reduces SV budding with 50%. Immuno-depletion of neuronal+ubiquitous AP-3 from this assay (neuronal+unibuitous) shows the same 50% reduction. Fig.3: removal of neuronal AP-3 complexes (beta3B-adaptin immunodepleted cytosol) reduces SV budding with 50%. These data strongly suggest that synaptic vesicle budding from endosomes is attributable solely to the neuronal form of the AP-3 complex. Fig.4: the neuronal AP-3 is not the major form of AP-3 in brain. Conclusions: - The neuronal AP-3 complex that contains beta3B-adaptin is shown to be involved in SV budding from endosomes. - Based on these experiments it is unclear whether the beta3B-adaptin-containing neuronal AP-3 complex also contains the mu3B-adaptin subunit. The mu3B-adaptin KO is used as an apporach that removes all AP-3 subunits. -++ Possible annotations: - DIRECT: beta3B-adaptin --> SV budding from endosome - INFERRED: delta-adaptin --> SV budding from endosome (based on fixed participation in AP-3 complexes) Problematic annotations: - sigma3A/sigma3B-adaptin: the experimental show effect of 'sigma3' depletion on SV budding, but do not distinguish between sigma3A/sigma3B-adaptin genes (literal: "pan-ς3 antibodies were prepared against GST fusion protein composed of residues 16-180 of ς3B") - mu3A/mu3B-adaptin: experiments do not show role of mu3A-adaptin and/or mu3B-adaptin in SV budding.. Experimental description: From results, "When we used brain cytosol from mocha mice in our budding assay, SLMV biogenesis from endosomes was reduced to 50% of wild type..." 15/8/2017 Pim - The endosomal preparations are from PC12 cells (rat) - The cytoplasmic extracts (that contain the AP3 complex proteins) are from mouse
Gene products: Ap3d1

Annotated activities:
1. activity of Ap3d1 [cell-based assay, cell-free assay, immunodetection assay, knockout, radioisotope assay: PMID 11588176]
   part of: synaptic vesicle budding from endosome (occurs in brain) [PMID 11588176]